Reaction: (2E)-butenoyl-[ACP] (MNXM1091238) + glycine (MNXM29) + H2O (WATER) = holo-[ACP] (MNXM1091285) + (3R)-3-[(carboxymethyl)amino]butanoate (MNXM745246)
Not balanced or not checked.

The same reaction in each source database:
- Rhea: (3R)-3-[(carboxymethyl)amino]butanoate + holo-[ACP] + H(+) = (2E)-butenoyl-[ACP] + glycine + H2O

Names: (3R)-3-[(carboxylmethyl)amino]fatty acid synthase
EC numbers: 4.3.2.11 ((3R)-3-[(carboxylmethyl)amino]fatty acid synthase)
Source identifiers: Rhea 74927
MetaNetX MNXR202187
